Ligand: Pdap1
Organism: Mus musculus
Protein name: 28 kDa heat- and acid-stable phosphoprotein

Receptors in cell-cell communication lists:
1. Pdgfrb (Platelet-derived growth factor receptor beta): listed by Baccin 2020, Cain 2020, LIANA mouse consensus, OmniPath ligrecextra, Skelly 2018; secreted ligand; curators' verdict: incorrect; PMID 11331882, 16189514
2. NONE: listed by Yuzwa 2016
3. Pdgfa (Platelet-derived growth factor subunit A): listed by Yuzwa 2016